Compound: Oxidized adrenal ferredoxin
KEGG compound C00667
Also called: Oxidized adrenodoxin

Reactions:
  Cholesterol + Oxygen + 2 H+ + 2 Reduced adrenal ferredoxin <=> 20alpha-Hydroxycholesterol + H2O + 2 Oxidized adrenal ferredoxin (R01454, EC 1.14.15.6)
  Cholesterol + Oxygen + 2 Reduced adrenal ferredoxin + 2 H+ <=> 22(R)-Hydroxycholesterol + H2O + 2 Oxidized adrenal ferredoxin (R02723, EC 1.14.15.6)
  Cholesterol + 3 Oxygen + 6 H+ + 6 Reduced adrenal ferredoxin <=> 4-Methylpentanal + Pregnenolone + 4 H2O + 6 Oxidized adrenal ferredoxin (R02724, EC 1.14.15.6)
  2 Reduced adrenal ferredoxin + Androstenedione + Oxygen + 2 H+ <=> 11beta-Hydroxyandrost-4-ene-3,17-dione + 2 Oxidized adrenal ferredoxin + H2O (R02725, EC 1.14.15.4)
  2 Reduced adrenal ferredoxin + Steroid + Oxygen + 2 H+ <=> 11beta-Hydroxysteroid + 2 Oxidized adrenal ferredoxin + H2O (R02726, EC 1.14.15.4)
  Corticosterone + 2 Reduced adrenal ferredoxin + Oxygen + 2 H+ <=> 18-Hydroxycorticosterone + 2 Oxidized adrenal ferredoxin + H2O (R03262, EC 1.14.15.4, 1.14.15.5)
  18-Hydroxycorticosterone + Reduced adrenal ferredoxin + Oxygen <=> Aldosterone + Oxidized adrenal ferredoxin + 2 H2O (R03263, EC 1.14.15.4, 1.14.15.5)
  3alpha,7alpha,12alpha,26-Tetrahydroxy-5beta-cholestane + Oxygen + 2 H+ + 2 Reduced adrenal ferredoxin <=> 3alpha,7alpha,12alpha-Trihydroxy-5beta-cholestan-26-al + 2 H2O + 2 Oxidized adrenal ferredoxin (R03507, EC 1.14.15.15)
  Calcidiol + 2 Reduced adrenal ferredoxin + 2 H+ + Oxygen <=> Calcitriol + Oxidized adrenal ferredoxin + H2O (R03610, EC 1.14.15.18)
  20alpha,22beta-Dihydroxycholesterol + Oxygen + 2 Reduced adrenal ferredoxin + 2 H+ <=> 4-Methylpentanal + Pregnenolone + 2 H2O + 2 Oxidized adrenal ferredoxin (R03933, EC 1.14.15.6)
  17alpha,20alpha-Dihydroxycholesterol + 2 Oxygen + 4 H+ + 4 Reduced adrenal ferredoxin <=> 17alpha-Hydroxypregnenolone + 4-Methylpentanal + 3 H2O + 4 Oxidized adrenal ferredoxin (R04676, EC 1.14.15.6)
  3alpha,7alpha-Dihydroxy-5beta-cholestane + Oxygen + 2 H+ + 2 Reduced adrenal ferredoxin <=> 3alpha,7alpha,26-Trihydroxy-5beta-cholestane + H2O + 2 Oxidized adrenal ferredoxin (R04806, EC 1.14.15.15)
  3alpha,7alpha,12alpha-Trihydroxy-5beta-cholestane + Oxygen + 2 H+ + 2 Reduced adrenal ferredoxin <=> 3alpha,7alpha,12alpha,26-Tetrahydroxy-5beta-cholestane + H2O + 2 Oxidized adrenal ferredoxin (R04807, EC 1.14.15.15)
  20alpha-Hydroxycholesterol + Oxygen + 2 Reduced adrenal ferredoxin + 2 H+ <=> 20alpha,22beta-Dihydroxycholesterol + H2O + 2 Oxidized adrenal ferredoxin (R04854, EC 1.14.15.6)
  22(R)-Hydroxycholesterol + Oxygen + 2 Reduced adrenal ferredoxin + 2 H+ <=> 20alpha,22beta-Dihydroxycholesterol + H2O + 2 Oxidized adrenal ferredoxin (R04855, EC 1.14.15.6)
  2,22-Dideoxyecdysone + Oxygen + 2 Reduced adrenal ferredoxin + 2 H+ <=> 2-Deoxyecdysone + 2 Oxidized adrenal ferredoxin + H2O (R08134, EC 1.14.15.44, 1.14.-.-)
  2,22-Dideoxy-3-dehydroecdysone + Oxygen + 2 Reduced adrenal ferredoxin + 2 H+ <=> 3-Dehydro-2-deoxyecdysone + 2 Oxidized adrenal ferredoxin + H2O (R08138, EC 1.14.15.44, 1.14.-.-)
  Cholesterol + Oxygen + 2 H+ + 2 Reduced adrenal ferredoxin <=> Cholest-5-ene-3beta,26-diol + H2O + 2 Oxidized adrenal ferredoxin (R08505, EC 1.14.15.15)
  3alpha,7alpha-Dihydroxy-5beta-cholestan-26-al + Oxygen + 2 H+ + 2 Reduced adrenal ferredoxin <=> 3alpha,7alpha-Dihydroxy-5beta-cholestanate + H2O + 2 Oxidized adrenal ferredoxin (R08760, EC 1.14.15.15)
  3alpha,7alpha,12alpha-Trihydroxy-5beta-cholestan-26-al + Oxygen + 2 H+ + 2 Reduced adrenal ferredoxin <=> 3alpha,7alpha,12alpha-Trihydroxy-5beta-cholestanoate + H2O + 2 Oxidized adrenal ferredoxin (R08761, EC 1.14.15.15)
  11-Deoxycorticosterone + 3 Reduced adrenal ferredoxin + 3 Oxygen <=> Aldosterone + 3 Oxidized adrenal ferredoxin + 4 H2O (R08949, EC 1.14.15.4)
  Calcitriol + 2 Reduced adrenal ferredoxin + 2 H+ + Oxygen <=> Calcitetrol + 2 Oxidized adrenal ferredoxin + H2O (R09515, EC 1.14.15.16)
  Calcidiol + 2 Reduced adrenal ferredoxin + 2 H+ + Oxygen <=> Secalciferol + 2 Oxidized adrenal ferredoxin + H2O (R09516, EC 1.14.15.16)
  2 Reduced adrenal ferredoxin + NADP+ + H+ <=> 2 Oxidized adrenal ferredoxin + NADPH (R10159, EC 1.18.1.2, 1.18.1.6)
  3alpha,7alpha,12alpha-Trihydroxy-5beta-cholestane + 6 Reduced adrenal ferredoxin + 6 H+ + 3 Oxygen <=> 3alpha,7alpha,12alpha-Trihydroxy-5beta-cholestanoate + 6 Oxidized adrenal ferredoxin + 4 H2O (R11142, EC 1.14.15.15)
  Secalciferol + 2 Reduced adrenal ferredoxin + 2 H+ + Oxygen <=> Calcitetrol + Oxidized adrenal ferredoxin + H2O (R11324, EC 1.14.15.18)
  Retinol + 2 Reduced adrenal ferredoxin + 2 H+ + Oxygen <=> all-trans-3,4-Didehydroretinol + 2 Oxidized adrenal ferredoxin + 2 H2O (R11952, EC 1.14.19.53)

Cross-references:
  PubChem: 3936
